A pathway in Homo sapiens.

Interactions (the order is not curated; it follows the arrows of the diagram):
1. TNFRSF10C inhibits TNFSF10
2. TNFSF10 leads to TNFRSF10A
3. TNFSF10 leads to TNFRSF10B
4. TNFRSF10A leads to TRADD
5. TRADD leads to FADD
6. FADD -- CASP8
7. TNFRSF10B leads to TRADD
8. TNFRSF10D inhibits TNFSF10
9. TNFRSF6B inhibits FASLG
10. FASLG leads to FAS
11. FAS leads to FADD
12. IL1R1 leads to TRADD
13. TRADD leads to RIPK1
14. RIPK1 leads to CRADD
15. TNFRSF1A -- TRADD
16. TNFRSF25 -- TRADD
17. (CRADD, CASP2) leads to CASP2 (CTPS1)
18. CASP2 (CTPS1) leads to BID
19. BID leads to BAX [mitochondria]
20. TP53 leads to PIDD (PIDD1)
21. PIDD (PIDD1) leads to CRADD
22. TNFRSF11B inhibits TNFSF10
23. MT-RNR2 inhibits BID
24. Ca²⁺ leads to CAPNS1
25. CAPNS1 leads to BID
26. BIRC5 leads to PRKD1
27. PRKD1 leads to CFLAR
28. PRKD1 leads to PEA15
29. CFLAR inhibits CASP8
30. PEA15 inhibits CASP8
31. BCL2A1 inhibits BID
32. PTPN13 inhibits DISC
33. DISC leads to CASP2
34. CASP2 leads to CASP8
35. CASP8 leads to BID
36. CASP10 -- DISC
37. IG20 (MADD) leads to DISC
38. (MIR29B1, MIR29B2) inhibits MCL1 [mitochondria] (PMID 17404574)
39. BNIP3 [mitochondria] leads to BAK1 [mitochondria]
40. BAK1 [mitochondria] -- MCL1 [mitochondria]
41. BAK1 [mitochondria] -- BCL2L2 [mitochondria]
42. BAK1 [mitochondria] -- BCL2L10 [mitochondria]
43. BMF [mitochondria] -- BAK1 [mitochondria]
44. BCL2 [mitochondria] inhibits BAK1 [mitochondria]
45. PMAIP1 [mitochondria] -- BAK1 [mitochondria]
46. HSPA1A inhibits BCL-XL (BCL2L1) [mitochondria]
47. BCL-XL (BCL2L1) [mitochondria] -- BAK1 [mitochondria]
48. BOK [mitochondria] leads to (APAF1, CASP9, CYCS)
49. BOK [mitochondria] leads to HTRA2
50. BOK [mitochondria] leads to ENDOG
51. BCL2L1 [mitochondria] leads to BAK1 [mitochondria]
52. BCL2L11 [mitochondria] -- BAK1 [mitochondria]
53. (CASP2, CASP3, CASP7) leads to DFFA
54. (CASP2, CASP3, CASP7) leads to CASP4
55. DFFA inhibits DFFB
56. DFFB leads to DNA fragmentation
57. CASP4 leads to CASP6
58. CASP6 leads to CASP3
59. CASP3 leads to CASP1
60. CASP1 leads to CASP6
61. (APAF1, CASP9, CYCS) leads to CASP7
62. DIABLO inhibits BIRC5
63. DIABLO inhibits BIRC3
64. BIRC3 inhibits CASP3
65. BIRC6 inhibits CASP9
66. SEPTIN4 inhibits BIRC3
67. CDKN2A leads to DNA
68. (MADD, CFLAR, TNFRSF1A) leads to ERK (MAPK3)
69. ERK (MAPK3) leads to DNA
70. CFLAR leads to DAXX
71. DAXX leads to FOS
72. DAXX leads to MAP3K5
73. FOS leads to DNA
74. MAP3K5 leads to JNK (MAPK8)
75. MAP3K5 leads to DAXX
76. JNK (MAPK8) leads to JUN
77. JUN leads to DNA
78. TOLLIP leads to TRAF6
79. TOLLIP leads to NIK (MAP3K14)
80. TRAF6 leads to JNK (MAPK8)
81. NIK (MAP3K14) leads to IKK (IKBKB)
82. IKK (IKBKB) leads to NFKBIA
83. NFKBIA leads to NFKB1
84. NFKB1 leads to DNA
85. IL1R2 inhibits IL1R1
86. TNFRSF1B leads to TRAFs
87. TRAFs leads to NIK (MAP3K14)
88. TRAFs leads to MAP3K5
89. TNFRSF1A leads to TRADD
90. TNFRSF1A leads to RIPK1
91. TRADD -- TRAFs
92. TRADD leads to TRAF3
93. TRAF3 inhibits TRAFs
94. RIPK1 leads to NIK (MAP3K14)
95. TNFRSF25 leads to TRAFs
96. FAS leads to DAXX

Also drawn, without a connecting line: BIRC2; XIAP

Genes and proteins (94): MAPK8, MIR29B1, BIRC3, IL1R1, JUN, NFKBIA, DAXX, BIRC5, BCL2A1, CASP2, APAF1, BOK, IKBKB, BCL2L11, BAX, TOLLIP, TNFRSF11B, IL1R2, MADD, CFLAR, AIFM1, TRADD, FASLG, TRAF6, CASP3, CASP4, MAP3K14, TNFRSF25, MAPK3, MYD88, CASP6, TNFRSF1B, CTPS1, CRADD, SEPTIN4, CASP9, CASP1, CDKN2A, BLK, BAG3, HSPA1A, PIDD1, BIRC6, BIK, CYCS, MAP3K5, BAD, BCL2L2, BID, TP53, CASP7, TNFRSF1A, HRK, PRKD1, RNR2, NAIP, XIAP, CAPNS1, AIFM2, MCL1, BMF, TNFRSF6B, PTRH2, RIPK1, PTPN13, TNFRSF10A, ENDOG, TNFSF10, BAK1, HTRA2, DFFA, BNIP3, PEA15, CASP10, FOS, BCL2L10, FADD, DFFB, FAS, CASP8, TNFRSF10D, BCL2, DIABLO, IRAK1, NFKB1, TNFRSF10B, BCL2L1, TRAF3, BIRC2, BIRC7, BBC3, TNFRSF10C, PMAIP1, MIR29B2

Metabolites: Ca²⁺ (HMDB0000464)

Pathway name: Apoptosis modulation and signaling
Homo sapiens pathway, WikiPathways WP1772
Classified as: regulatory pathway; signaling pathway; apoptotic cell death pathway

Apoptosis, or cell death program, can be activated by various mechanisms within the extrinsic and the intrinsic pathway. While activation of cell death receptors leads to the engagement of the extrinsic pathway, the intrinsic pathway is activated by mitochondria during cellular stress, both resulting in an activation of caspases. 
In the present pathway we emphasized the activation of caspases by those two pathways in pancreatic cancer (PDAC) cells. Please notice, that PDAC cells are so called type-II cells. In these cells the activation of cell death receptors is not sufficient to activated caspases. By cleavage of Bid, type-II cells activate the intrinsic pathway as "amplification loop". 

Proteins on this pathway have targeted assays available via the CPTAC Assay Portal

Diagram labels: The interactions of this pathway were computationally validated. See reference.; PIDDosome; Mitochondria; "Amplification loop"; Activation of caspases: extrinsic pathway; Apoptosome; Apoptotic factors; Modulation of apoptosis; Activation of caspases: intrinsic pathway
References:
- Rückert F et al. (2010) Examination of apoptosis signaling in pancreatic cancer by computational signal transduction analysis. PLoS One. PMID 20808857
- Mott JL et al. (2007) mir-29 regulates Mcl-1 protein expression and apoptosis. Oncogene. PMID 17404574